Organism: Macrococcus caseolyticus JCSC5402
Source: RegPrecise 3
Regulator type: RNA regulatory element
Size: 1 genes in 1 operons
Method: comparative genomics reconstruction; positions are relative to the first gene's start codon

Regulated operons:
Operon ykoY
  Element: GACTTATGTCGAAGG... at -159 (score 71.4)
  ykoY (MCCL_0125): Membrane protein TerC, possibly involved in tellurium resistance

Regulon: yybP-ykoY regulon
Regulator family: RF00080
Regulog: yybP-ykoY - Staphylococcaceae
